Phenylalanine metabolism (KEGG pathway; reactions matched in BKMS-react)

- phenylalanine racemase (ATP-hydrolysing) (EC 5.1.1.11): ATP + L-phenylalanine + H2O = AMP + diphosphate + D-phenylalanine
   note: multi-step reaction (ligating L-phenylalanine and [enzyme]-thiol, epimerizing and thioester-hydrolysing); natural substrates, multi-step reaction
   ids: KEGG R00686; MetaCyc 5.1.1.11-RXN; BRENDA BR164
- valine decarboxylase (EC 4.1.1.14); arginine decarboxylase (EC 4.1.1.19) [Escherichia coli K-12 adiA, speA; Arabidopsis thaliana ADC1, ADC2; Bacillus subtilis subsp. subtilis str. 168 speA]; tyrosine decarboxylase (EC 4.1.1.25) [Arabidopsis thaliana TYRDC]; aromatic-L-amino-acid decarboxylase (EC 4.1.1.28) [Homo sapiens DDC; Mus musculus Ddc]; phenylalanine decarboxylase (EC 4.1.1.53): L-phenylalanine = phenylethylamine + CO2
   note: natural substrates
   ids: KEGG R00699; MetaCyc PHENYLALANINE-DECARBOXYLASE-RXN; SABIO-RK 1078; BRENDA BR313
- alanine dehydrogenase (EC 1.4.1.1) [Bacillus subtilis subsp. subtilis str. 168 ald]; tryptophan dehydrogenase (EC 1.4.1.19); phenylalanine dehydrogenase (EC 1.4.1.20); L-amino-acid dehydrogenase (EC 1.4.1.5); valine dehydrogenase (NADP+) (EC 1.4.1.8); leucine dehydrogenase (EC 1.4.1.9) [Bacillus subtilis subsp. subtilis str. 168 yqiT]: L-phenylalanine + H2O + NAD+ = phenylpyruvate + NH3 + NADH + H+
   note: natural substrates
   ids: KEGG R00688; MetaCyc PHENYLALANINE-DEHYDROGENASE-RXN; SABIO-RK 1068; BRENDA BR33796
- aspartate ammonia-lyase (EC 4.3.1.1) [Escherichia coli K-12 aspA; Bacillus subtilis subsp. subtilis str. 168 ansB]; tyrosine ammonia-lyase (EC 4.3.1.23); phenylalanine ammonia-lyase (EC 4.3.1.24) [Arabidopsis thaliana PAL1, PAL2, PAL3, PAL4]; phenylalanine/tyrosine ammonia-lyase (EC 4.3.1.25); L-tryptophan ammonia lyase (EC 4.3.1.31): L-phenylalanine = trans-cinnamate + NH3
   note: natural substrates
   ids: KEGG R00697; MetaCyc PHENYLALANINE-AMMONIA-LYASE-RXN; SABIO-RK 1076; BRENDA BR3427
- catalase-peroxidase (EC 1.11.1.21) [Escherichia coli K-12 katG]; tryptophan 2-monooxygenase (EC 1.13.12.3); phenylalanine 2-monooxygenase (EC 1.13.12.9): L-phenylalanine + O2 = 2-phenylacetamide + CO2 + H2O
   note: plant   incomplete reaction (various side reactions)   requiring PLP[CPD:C00018] and Mn2+[CPD:C00034]; natural substrates
   ids: KEGG R00690,R00698; MetaCyc PHENYLALANINE-2-MONOOXYGENASE-RXN; SABIO-RK 1070; BRENDA BR40461
- phenylalanine N-acetyltransferase (EC 2.3.1.53) [Escherichia coli K-12 aaaT]: acetyl-CoA + L-phenylalanine = CoA + N-acetyl-L-phenylalanine
   note: natural substrates
   ids: KEGG R00693; MetaCyc PHENYLALANINE-N-ACETYLTRANSFERASE-RXN; BRENDA BR44055
- alanine-oxo-acid transaminase (EC 2.6.1.12); glutamine-pyruvate transaminase (EC 2.6.1.15); alanine-glyoxylate transaminase (EC 2.6.1.44) [Homo sapiens AGXT, AGXT2; Mus musculus Agxt, Agxt2; Saccharomyces cerevisiae S288C AGX1; Arabidopsis thaliana AGT2, AGT3, At3g08860, GGAT1, GGAT2, AGT1]; serine-pyruvate transaminase (EC 2.6.1.51) [Homo sapiens AGXT; Mus musculus Agxt; Arabidopsis thaliana AGT1]; aromatic-amino-acid transaminase (EC 2.6.1.57) [Saccharomyces cerevisiae S288C ARO8, ARO9; Escherichia coli K-12 tyrB]; phenylalanine(histidine) transaminase (EC 2.6.1.58); glutamine-phenylpyruvate transaminase (EC 2.6.1.64) [Homo sapiens KYAT1; Mus musculus Kyat1]: L-phenylalanine + pyruvate = phenylpyruvate + L-alanine
   note: natural substrates
   ids: KEGG R00692; MetaCyc 2.6.1.58-RXN; SABIO-RK 1072; BRENDA BR47420
- L-lysine oxidase (EC 1.4.3.14); L-amino-acid oxidase (EC 1.4.3.2) [Homo sapiens IL4I1; Mus musculus Il4i1; Bacillus subtilis subsp. subtilis str. 168 yobN]; phenylalanine 2-monooxygenase (EC 1.13.12.9): L-phenylalanine + O2 + H2O = phenylpyruvate + NH3 + H2O2
   note: natural substrates
   ids: KEGG R00689; MetaCyc RXN-17130; SABIO-RK 1069; BRENDA BS258989
- aspartate transaminase (EC 2.6.1.1) [Homo sapiens GOT1L1, GOT1, GOT2; Mus musculus Got1l1, Got1, Got2; Saccharomyces cerevisiae S288C AAT2, AAT1; Escherichia coli K-12 aspC; Arabidopsis thaliana ASP1, ASP2, ASP3, ASP4, ASP5, PAT; Bacillus subtilis subsp. subtilis str. 168 aspB, yhdR]; diiodotyrosine transaminase (EC 2.6.1.24); tryptophan transaminase (EC 2.6.1.27) [Arabidopsis thaliana ISS1, TAA1, TAR1, TAR2]; 2-aminoadipate transaminase (EC 2.6.1.39) [Homo sapiens AADAT; Mus musculus Aadat; Saccharomyces cerevisiae S288C ARO8]; branched-chain-amino-acid transaminase (EC 2.6.1.42) [Homo sapiens BCAT1, BCAT2; Mus musculus Bcat1, Bcat2; Saccharomyces cerevisiae S288C BAT1, BAT2; Escherichia coli K-12 ilvE; Arabidopsis thaliana BCAT1, BCAT2, BCAT3, BCAT5, BCAT6; Bacillus subtilis subsp. subtilis str. 168 ilvE, ilvK]; tyrosine transaminase (EC 2.6.1.5) [Homo sapiens TAT; Mus musculus Tat; Arabidopsis thaliana ISS1, TAT]; aromatic-amino-acid transaminase (EC 2.6.1.57) [Saccharomyces cerevisiae S288C ARO8, ARO9; Escherichia coli K-12 tyrB]; aromatic-amino-acid-glyoxylate transaminase (EC 2.6.1.60); glutamine-phenylpyruvate transaminase (EC 2.6.1.64) [Homo sapiens KYAT1; Mus musculus Kyat1]; kynurenine-oxoglutarate transaminase (EC 2.6.1.7) [Homo sapiens AADAT, GOT2, KYAT1, KYAT3; Mus musculus Aadat, Got2, Kyat1, Kyat3; Saccharomyces cerevisiae S288C ARO9, BNA3]; aspartate-phenylpyruvate transaminase (EC 2.6.1.70); glutamate-prephenate aminotransferase (EC 2.6.1.79) [Arabidopsis thaliana PAT]; histidinol-phosphate transaminase (EC 2.6.1.9) [Saccharomyces cerevisiae S288C HIS5; Escherichia coli K-12 hisC; Arabidopsis thaliana HISN6A, HISN6B; Bacillus subtilis subsp. subtilis str. 168 hisC]; 2-aminobutyrate-2-oxoglutarate transaminase (EC 2.6.1.B23): L-phenylalanine + 2-oxoglutarate = phenylpyruvate + L-glutamate
   note: Evidence suggests that in mammals mitochondrial aspartate aminotransferase (EC 2.6.1.1) catalyzes this reaction in the degradation of |FRAME: PHE| |CITS: [4623131] [16640556] [17442055]|.; natural substrates
   ids: KEGG R00694; MetaCyc RXN-10814; SABIO-RK 1074; BRENDA BS353519
- phenylalanine 4-monooxygenase (EC 1.14.16.1) [Homo sapiens PAH; Mus musculus Pah]; tryptophan 5-monooxygenase (EC 1.14.16.4) [Homo sapiens TPH1, TPH2; Mus musculus Tph1, Tph2]: L-phenylalanine + tetrahydrobiopterin + O2 = L-tyrosine + dihydrobiopterin + H2O
   note: two-step reaction (see R07211+R04734); natural substrates
   ids: KEGG R01795; SABIO-RK 1884; BRENDA BS288214
- phenylpyruvate tautomerase (EC 5.3.2.1) [Homo sapiens MIF; Mus musculus Mif]; 2-hydroxymuconate tautomerase (EC 5.3.2.6) [Bacillus subtilis subsp. subtilis str. 168 ywhB]: Keto-phenylpyruvate = enol-phenylpyruvate
   note: natural substrates
   ids: KEGG R01378; MetaCyc PHENYLPYRUVATE-TAUTOMERASE-RXN; SABIO-RK 1580; BRENDA BR241
- 2-coumarate reductase (EC 1.3.1.11); 2-enoate reductase (EC 1.3.1.31): 3-(2-hydroxyphenyl)propanoate + NAD+ = 2-coumarate + NADH + H+
   note: natural substrates
   ids: KEGG R03709; MetaCyc COUMARATE-REDUCTASE-RXN; BRENDA BR36796
- melilotate 3-monooxygenase (EC 1.14.13.4): 3-(2-hydroxyphenyl)propanoate + NADH + H+ + O2 = 3-(2,3-dihydroxyphenyl)propanoate + NAD+ + H2O
   note: natural substrates
   ids: KEGG R03369; MetaCyc MELILOTATE-3-MONOOXYGENASE-RXN; BRENDA BR37130
- no enzyme assigned: 3-(2-Hydroxyphenyl)propanoate <=> Phenylpropanoate
   note: incomplete reaction; natural substrates
   ids: KEGG R04899
- glutamine N-phenylacetyltransferase (EC 2.3.1.14); glycine N-phenylacetyltransferase (EC 2.3.1.192); glutamine N-acyltransferase (EC 2.3.1.68) [Homo sapiens GLYATL1, GLYATL1B]; glycine N-benzoyltransferase (EC 2.3.1.71) [Homo sapiens GLYAT; Mus musculus Glyat]: phenylacetyl-CoA + L-glutamine = CoA + alpha-N-phenylacetyl-L-glutamine
   note: natural substrates
   ids: KEGG R02576; MetaCyc GLUTAMINE-N-PHENYLACETYLTRANSFERASE-RXN; BRENDA BR44000
- phenylacetyl-CoA dehydrogenase (EC 1.17.5.1): phenylacetyl-CoA + H2O + 2 quinone = phenylglyoxylyl-CoA + 2 quinol
   note: natural substrates
   ids: KEGG R07222; MetaCyc 1.17.5.1-RXN; BRENDA BR48030
- D-amino acid dehydrogenase (quinone) (EC 1.4.5.1): D-Phenylalanine + H2O + Quinone <=> Phenylpyruvate + Ammonia + Hydroquinone
   note: natural substrates
   ids: KEGG R01374
- 3-phenylpropanoate dioxygenase (EC 1.14.12.19) [Escherichia coli K-12 hcaE, hcaF]: 3-phenylpropanoate + NADH + H+ + O2 = 3-(cis-5,6-dihydroxycyclohexa-1,3-dien-1-yl)propanoate + NAD+
   note: HcaA1 HcaA2 HcaC HcaD; natural substrates
   ids: KEGG R06782; MetaCyc HCAMULTI-RXN; BRENDA BR48602
- acetyl-CoA C-acyltransferase (EC 2.3.1.16) [Homo sapiens HADHB, SCP2, ACAA1, ACAA2; Mus musculus Hadhb, Scp2, Acaa1a, Acaa1b, Acaa2; Saccharomyces cerevisiae S288C POT1; Escherichia coli K-12 fadA, fadI; Arabidopsis thaliana KAT1, PED1, KAT5; Bacillus subtilis subsp. subtilis str. 168 fadA]; 3-oxoadipyl-CoA thiolase (EC 2.3.1.174) [Escherichia coli K-12 paaJ]: succinyl-CoA + acetyl-CoA = CoA + 3-oxoadipyl-CoA
   note: natural substrates
   ids: KEGG R00829; MetaCyc RXN-3641; SABIO-RK 1170; BRENDA BR48623
- glycine N-acyltransferase (EC 2.3.1.13) [Homo sapiens GLYAT, GLYATL2, GLYATL3; Mus musculus Gm4952, Glyat, Glyatl3, Keg1]; glycine N-phenylacetyltransferase (EC 2.3.1.192); glycine N-benzoyltransferase (EC 2.3.1.71) [Homo sapiens GLYAT; Mus musculus Glyat]: phenylacetyl-CoA + glycine = CoA + phenylacetylglycine
   note: natural substrates
   ids: KEGG R05841; MetaCyc RXN-10821; BRENDA BR49388
- 3-(cis-5,6-dihydroxycyclohexa-1,3-dien-1-yl)propanoate dehydrogenase (EC 1.3.1.87) [Escherichia coli K-12 hcaB]: (2E)-3-(cis-5,6-dihydroxycyclohexa-1,3-dien-1-yl)prop-2-enoate + NAD+ = (2E)-3-(2,3-dihydroxyphenyl)prop-2-enoate + NADH + H+
   note: natural substrates
   ids: KEGG R06785; MetaCyc RXN-12071; BRENDA BR49570
- 3-(3-hydroxyphenyl)propanoate hydroxylase (EC 1.14.13.127) [Escherichia coli K-12 mhpA]: 3-(3-hydroxyphenyl)propanoate + NADH + H+ + O2 = 3-(2,3-dihydroxyphenyl)propanoate + H2O + NAD+
   note: natural substrates
   ids: KEGG R06786; MetaCyc MHPHYDROXY-RXN; BRENDA BR49599
- 3-(3-hydroxyphenyl)propanoate hydroxylase (EC 1.14.13.127) [Escherichia coli K-12 mhpA]: (2E)-3-(3-hydroxyphenyl)prop-2-enoate + NADH + H+ + O2 = (2E)-3-(2,3-dihydroxyphenyl)prop-2-enoate + H2O + NAD+
   note: natural substrates
   ids: KEGG R06787; MetaCyc RXN-10040; BRENDA BR49600
-  (EC 43380); aromatic 2-oxoacid reductase (EC 1.1.1.110); hydroxyphenylpyruvate reductase (EC 1.1.1.237) [Escherichia coli K-12 hcxB]; glyoxylate reductase (EC 1.1.1.26) [Saccharomyces cerevisiae S288C GOR1]; L-lactate dehydrogenase (EC 1.1.1.27) [Homo sapiens LDHAL6A, LDHAL6B, LDHA, LDHB, LDHC; Mus musculus Ldha, Ldhb, Ldhc; Bacillus subtilis subsp. subtilis str. 168 ldh]; D-2-hydroxyacid dehydrogenase (NADP+) (EC 1.1.1.272); D-lactate dehydrogenase (EC 1.1.1.28) [Escherichia coli K-12 ldhA]; L-2-hydroxycarboxylate dehydrogenase (NAD+) (EC 1.1.1.337); D-2-hydroxyacid dehydrogenase (NAD+) (EC 1.1.1.345); malate dehydrogenase (EC 1.1.1.37) [Homo sapiens MDH1, MDH2, PHGDH; Mus musculus Mdh1, Mdh2; Saccharomyces cerevisiae S288C MDH2, MDH1, MDH3; Escherichia coli K-12 mdh; Arabidopsis thaliana MDH1, MDH2, MDH3, At1g53240, At3g15020, At3g47520, PMDH1, PMDH2; Bacillus subtilis subsp. subtilis str. 168 mdh]; glyoxylate reductase (NADP+) (EC 1.1.1.79) [Homo sapiens GRHPR; Mus musculus Grhpr; Saccharomyces cerevisiae S288C GOR1; Escherichia coli K-12 ghrA, ghrB; Arabidopsis thaliana GLYR1, GLYR2, HPR2, HPR3]; diiodophenylpyruvate reductase (EC 1.1.1.96): (R)-3-(phenyl)lactate + NAD+ = 3-phenylpyruvate + NADH + H+
   note: NADP+ (see R01371); natural substrates
   ids: KEGG R01370; MetaCyc RXN-10816; SABIO-RK 1572,9871; BRENDA BR52504,BS186998
- alcohol dehydrogenase (EC 1.1.1.1) [Homo sapiens ADH1A, ADH1B, ADH1C, ADH6, ADH7, ADH5; Mus musculus Adh1, Adh7, Adh5; Saccharomyces cerevisiae S288C ADH1, ADH2, ADH3, ADH4, ADH5, SFA1; Escherichia coli K-12 yiaY, adhE, adhP, eutG, frmA; Arabidopsis thaliana ADH1, At1g22430, At1g22440, At1g32780, At1g64710, At4g22110, At5g24760, At5g42250, ADH2]; indole-3-acetaldehyde reductase (NADH) (EC 1.1.1.190); alcohol dehydrogenase [NAD(P)+] (EC 1.1.1.71) [Homo sapiens CBR1; Mus musculus Cbr1]; aryl-alcohol dehydrogenase (EC 1.1.1.90) [Homo sapiens ADH1B, ADH1C]; (S)-specific secondary alcohol dehydrogenase (EC 1.1.1.B3): phenylethanol + NAD+ = phenylacetaldehyde + NADH
   note: natural substrates
   ids: KEGG R02611; MetaCyc RXN-7700; SABIO-RK 2516; BRENDA BS186840
- primary-amine oxidase (EC 1.4.3.21) [Homo sapiens AOC2, AOC3, MAOA, MAOB; Mus musculus Aoc2, Aoc3, Maoa, Maob; Escherichia coli K-12 tynA; Arabidopsis thaliana At1g31672, AO1, CuAOalpha2, CuAOalpha3, CuAOgamma1, CuAOgamma2, CuAOzeta]; diamine oxidase (EC 1.4.3.22) [Homo sapiens AOC1; Mus musculus Aoc1]; monoamine oxidase (EC 1.4.3.4) [Homo sapiens MAOA, MAOB; Mus musculus Maoa, Maob]; (S)-6-hydroxynicotine oxidase (EC 1.5.3.5): 2-phenylethylamine + H2O + O2 = 2-phenylethanal + NH3 + H2O2
   note: see R02612 (1.4.99.4); natural substrates
   ids: KEGG R02613; MetaCyc RXN-10817; SABIO-RK 2518; BRENDA BS259121
- methylamine dehydrogenase (amicyanin) (EC 1.4.9.1); aralkylamine dehydrogenase (azurin) (EC 1.4.9.2);  (EC 1.4.98): phenylethylamine + acceptor + H2O = phenylacetaldehyde + NH3 + reduced acceptor
   note: see R02613 (1.4.3.21); natural substrates
   ids: KEGG R02612; MetaCyc RXN-11510; SABIO-RK 2517; BRENDA BS261184
- D-amino-acid transaminase (EC 2.6.1.21) [Arabidopsis thaliana DAAT; Bacillus subtilis subsp. subtilis str. 168 dat]: D-phenylalanine + 2-oxoglutarate = phenylpyruvate + D-glutamate
   note: natural substrates
   ids: KEGG R01582; BRENDA BS353654
- enoyl-CoA hydratase (EC 4.2.1.17) [Homo sapiens HADHA, ECHS1, EHHADH; Mus musculus Hadha, Echs1, Ehhadh; Escherichia coli K-12 fadB, fadJ, paaF; Arabidopsis thaliana AIM1, ECHIA, At4g16800, MFP2; Bacillus subtilis subsp. subtilis str. 168 fadB]: 5-Carboxy-2-pentenoyl-CoA + H2O <=> (3S)-3-Hydroxyadipyl-CoA
   note: natural substrates
   ids: KEGG R06942; MetaCyc RXN-2425; BRENDA BS417838
- phenylacetate 2-hydroxylase (EC 1.14.14.54): phenylacetate + [reduced NADPH-hemoprotein reductase] + O2 = (2-hydroxyphenyl)acetate + [oxidized NADPH-hemoprotein reductase] + H2O
   note: natural substrates, generic, protein
   ids: KEGG R05487; BRENDA BR52147
- 2-enoate reductase (EC 1.3.1.31); fumarate reductase (NADH) (EC 1.3.1.6) [Saccharomyces cerevisiae S288C FRD1, OSM1]: cinnamic acid + NADH + H+ = 3-phenylpropanoic acid + NAD+
   note: natural substrates
   ids: KEGG R02252; BRENDA BS258623
- 2-oxopent-4-enoate hydratase (EC 4.2.1.80) [Escherichia coli K-12 mhpD]: 4-hydroxy-2-oxopentanoate = 2-oxopent-4-enoate + H2O
   note: natural substrates
   ids: KEGG R02601; SABIO-RK 2507; BRENDA BS363305,BS378380
- 4-hydroxy-2-oxoheptanedioate aldolase (EC 4.1.2.52); 4-hydroxy-4-methyl-2-oxoglutarate aldolase (EC 4.1.3.17) [Saccharomyces cerevisiae S288C YER010C; Arabidopsis thaliana At3g02770, At5g16450, At5g56260]; 4-hydroxy-2-oxovalerate aldolase (EC 4.1.3.39) [Escherichia coli K-12 mhpE]; 4-hydroxy-2-oxohexanoate aldolase (EC 4.1.3.43): 4-hydroxy-2-oxovalerate = pyruvate + acetaldehyde
   note: natural substrates
   ids: KEGG R00750; SABIO-RK 1109; BRENDA BS378393
- 2-hydroxy-6-oxonona-2,4-dienedioate hydrolase (EC 3.7.1.14) [Escherichia coli K-12 mhpC]: (2E,4Z)-2-hydroxy-6-oxonona-2,4-dienedioate + H2O = (2E)-2-hydroxypenta-2,4-dienoate + succinate
   note: natural substrates
   ids: KEGG R02603; BRENDA BS415480
- 3-phenylpropanoate dioxygenase (EC 1.14.12.19) [Escherichia coli K-12 hcaE, hcaF]: trans-Cinnamate + Oxygen + NADH + H+ <=> cis-3-(3-Carboxyethenyl)-3,5-cyclohexadiene-1,2-diol + NAD+
   note: HcaA1 HcaA2 HcaC HcaD; natural substrates
   ids: KEGG R06783; MetaCyc RXN-12072
- 2-hydroxy-6-oxonona-2,4-dienedioate hydrolase (EC 3.7.1.14) [Escherichia coli K-12 mhpC]: 2-Hydroxy-6-ketononatrienedioate + H2O <=> 2-Hydroxy-2,4-pentadienoate + Fumarate
   note: natural substrates
   ids: KEGG R06789
-  (EC 4.1.1); pyruvate decarboxylase (EC 4.1.1.1) [Arabidopsis thaliana PDC1, PDC2, PDC3, PDC4]; phenylpyruvate decarboxylase (EC 4.1.1.43) [Saccharomyces cerevisiae S288C ARO10, PDC1, PDC5, PDC6]; benzoylformate decarboxylase (EC 4.1.1.7); branched-chain-2-oxoacid decarboxylase (EC 4.1.1.72) [Saccharomyces cerevisiae S288C ARO10, PDC1, PDC5, PDC6, THI3]; indolepyruvate decarboxylase (EC 4.1.1.74) [Saccharomyces cerevisiae S288C ARO10, PDC1, PDC5, PDC6]: phenylpyruvate = phenylacetaldehyde + CO2
   note: natural substrates
   ids: KEGG R01377; MetaCyc PHENYLPYRUVATE-DECARBOXYLASE-RXN; BRENDA BR303
- 4-hydroxyphenylpyruvate dioxygenase (EC 1.13.11.27) [Homo sapiens HPD; Mus musculus Hpd; Arabidopsis thaliana HPD]: phenylpyruvate + O2 = 2-hydroxyphenylacetate + CO2
   note: natural substrates
   ids: KEGG R01372; MetaCyc RXN-10815; SABIO-RK 1574; BRENDA BS260708
- aromatic 2-oxoacid reductase (EC 1.1.1.110); hydroxyphenylpyruvate reductase (EC 1.1.1.237) [Escherichia coli K-12 hcxB]; D-lactate dehydrogenase (EC 1.1.1.28) [Escherichia coli K-12 ldhA]; glyoxylate reductase (NADP+) (EC 1.1.1.79) [Homo sapiens GRHPR; Mus musculus Grhpr; Saccharomyces cerevisiae S288C GOR1; Escherichia coli K-12 ghrA, ghrB; Arabidopsis thaliana GLYR1, GLYR2, HPR2, HPR3]; hydroxypyruvate reductase (EC 1.1.1.81) [Homo sapiens GRHPR; Mus musculus Grhpr; Saccharomyces cerevisiae S288C GOR1; Escherichia coli K-12 ghrA, ghrB; Arabidopsis thaliana HPR2, HPR3]: phenylpyruvate + NADPH = D-phenyllactate + NADP+
   note: NAD+ (see R01370); natural substrates
   ids: KEGG R01371; SABIO-RK 1573; BRENDA BS187840,BS188652
- trans-cinnamate 2-monooxygenase (EC 1.14.13.14); trans-cinnamate 4-monooxygenase (EC 1.14.14.91) [Arabidopsis thaliana CYP73A5]: trans-cinnamate + NADPH + H+ + O2 = 2-hydroxycinnamate + NADP+ + H2O
   note: natural substrates
   ids: KEGG R02254; MetaCyc TRANS-CINNAMATE-2-MONOOXYGENASE-RXN; SABIO-RK 8733; BRENDA BR40436
- no enzyme assigned: trans-Cinnamate <=> trans-3-Hydroxycinnamate
   note: unclear reaction; natural substrates
   ids: KEGG R06781
- penicillin amidase (EC 3.5.1.11) [Bacillus subtilis subsp. subtilis str. 168 yxeI]; amidase (EC 3.5.1.4) [Saccharomyces cerevisiae S288C AMD2; Arabidopsis thaliana AMI1, At4g34880]; mandelamide amidase (EC 3.5.1.86); no enzyme assigned: 2-Phenylacetamide + H2O <=> Phenylacetic acid + Ammonia
   note: natural substrates
   ids: KEGG R02540; MetaCyc RXN-12492; SABIO-RK 2459; BRENDA BS140522
- 3-carboxyethylcatechol 2,3-dioxygenase (EC 1.13.11.16) [Escherichia coli K-12 mhpB]: 3-(2,3-dihydroxyphenyl)propanoate + O2 = (2Z,4E)-2-hydroxy-6-oxonona-2,4-diene-1,9-dioate
   note: natural substrates
   ids: KEGG R04376; MetaCyc 1.13.11.16-RXN; SABIO-RK 4072; BRENDA BR37079
- no enzyme assigned: Phenylpropanoate <=> 3-(3-Hydroxyphenyl)propanoic acid
   note: unclear reaction; natural substrates
   ids: KEGG R06780
- phenylacetyl-CoA hydrolase (EC 3.1.2.25): phenylglyoxylyl-CoA + H2O = phenylglyoxylate + CoA
   note: natural substrates
   ids: KEGG R07294; MetaCyc 3.1.2.25-RXN; BRENDA BR48149
- 3-(cis-5,6-dihydroxycyclohexa-1,3-dien-1-yl)propanoate dehydrogenase (EC 1.3.1.87) [Escherichia coli K-12 hcaB]: 3-(cis-5,6-dihydroxycyclohexa-1,3-dien-1-yl)propanoate + NAD+ = 3-(2,3-dihydroxyphenyl)propanoate + NADH + H+
   note: natural substrates
   ids: KEGG R06784; MetaCyc PHENPRODIOLDEHYDROG-RXN; BRENDA BR49569
- 3-carboxyethylcatechol 2,3-dioxygenase (EC 1.13.11.16) [Escherichia coli K-12 mhpB]: (2E)-3-(2,3-dihydroxyphenyl)prop-2-enoate + O2 = (2Z,4E,7E)-2-hydroxy-6-oxonona-2,4,7-triene-1,9-dioate
   note: natural substrates
   ids: KEGG R06788; MetaCyc RXN-12073; SABIO-RK 6363; BRENDA BR49797
- aminobutyraldehyde dehydrogenase (EC 1.2.1.19) [Homo sapiens ALDH1A1, ALDH9A1, ALDH2; Mus musculus Aldh1a1, Aldh9a1, Aldh2; Escherichia coli K-12 patD, puuC; Arabidopsis thaliana ALDH10A8, ALDH10A9]; aldehyde dehydrogenase (NAD+) (EC 1.2.1.3) [Homo sapiens ALDH1A1, ALDH1B1, ALDH3A2, ALDH3B2, ALDH7A1, ALDH9A1, ALDH2; Mus musculus Aldh1a1, Aldh1a7, Aldh1b1, Aldh3a2, Aldh3b2, Aldh3b3, Aldh7a1, Aldh9a1, Aldh2; Saccharomyces cerevisiae S288C ALD2, ALD3, HFD1; Arabidopsis thaliana ALDH22A1, ALDH2B4, ALDH2B7, ALDH2C4, ALDH3F1, ALDH3H1, ALDH3I1, ALDH7B4; Bacillus subtilis subsp. subtilis str. 168 ywdH, aldX, dhaS, aldY]; phenylacetaldehyde dehydrogenase (EC 1.2.1.39) [Escherichia coli K-12 feaB]; aldehyde dehydrogenase [NAD(P)+] (EC 1.2.1.5) [Homo sapiens ALDH3A1, ALDH3B1; Mus musculus Aldh3a1, Aldh3b1; Saccharomyces cerevisiae S288C ALD4]; betaine-aldehyde dehydrogenase (EC 1.2.1.8) [Homo sapiens ALDH7A1; Mus musculus Aldh7a1; Escherichia coli K-12 betA, betB; Arabidopsis thaliana ALDH10A8, ALDH10A9; Bacillus subtilis subsp. subtilis str. 168 gbsA]; aldehyde ferredoxin oxidoreductase (EC 1.2.7.5): phenylacetaldehyde + NAD+ + H2O = phenylacetate + NADH + H+
   note: NADP+ (see R02537); natural substrates
   ids: KEGG R02536; MetaCyc PHENDEHYD-RXN; SABIO-RK 2456; BRENDA BR36781,BS374293
- aminobutyraldehyde dehydrogenase (EC 1.2.1.19) [Homo sapiens ALDH1A1, ALDH9A1, ALDH2; Mus musculus Aldh1a1, Aldh9a1, Aldh2; Escherichia coli K-12 patD, puuC; Arabidopsis thaliana ALDH10A8, ALDH10A9]; phenylacetaldehyde dehydrogenase (EC 1.2.1.39) [Escherichia coli K-12 feaB]; aldehyde dehydrogenase [NAD(P)+] (EC 1.2.1.5) [Homo sapiens ALDH3A1, ALDH3B1; Mus musculus Aldh3a1, Aldh3b1; Saccharomyces cerevisiae S288C ALD4]; betaine-aldehyde dehydrogenase (EC 1.2.1.8) [Homo sapiens ALDH7A1; Mus musculus Aldh7a1; Escherichia coli K-12 betA, betB; Arabidopsis thaliana ALDH10A8, ALDH10A9; Bacillus subtilis subsp. subtilis str. 168 gbsA]: phenylacetaldehyde + NADP+ + H2O = phenylacetate + NADPH + H+
   note: NAD+ (see R02536); natural substrates
   ids: KEGG R02537; SABIO-RK 2457; BRENDA BS231678,BS374294
- 3-hydroxybutyryl-CoA dehydrogenase (EC 1.1.1.157) [Bacillus subtilis subsp. subtilis str. 168 mmgB]; 3-hydroxyacyl-CoA dehydrogenase (EC 1.1.1.35) [Homo sapiens EHHADH, HSD17B10, HADH; Mus musculus Ehhadh, Hsd17b10, Hadh; Escherichia coli K-12 fadB, fadJ; Arabidopsis thaliana AIM1, MFP2; Bacillus subtilis subsp. subtilis str. 168 fadN]: (3S)-3-hydroxyadipyl-CoA + NAD+ = 3-oxoadipyl-CoA + NADH + H+
   note: natural substrates
   ids: KEGG R06941; MetaCyc RXN0-2044; BRENDA BS417822
- acetaldehyde dehydrogenase (acetylating) (EC 1.2.1.10) [Escherichia coli K-12 mhpF, adhE, eutE]; hexadecanal dehydrogenase (acylating) (EC 1.2.1.42); butanal dehydrogenase (EC 1.2.1.57); propanal dehydrogenase (CoA-propanoylating) (EC 1.2.1.87): acetaldehyde + CoA + NAD+ = acetyl-CoA + NADH + H+
   note: natural substrates
   ids: KEGG R00228; MetaCyc ACETALD-DEHYDROG-RXN; SABIO-RK 163; BRENDA BR36771
- no enzyme assigned: 2-Hydroxyphenylacetate <=> 2,6-Dihydroxyphenylacetate
   note: oxidoreduction; natural substrates
   ids: KEGG R05001
- no enzyme assigned: Phenylacetic acid <=> 4-Hydroxyphenylacetate
   note: unclear reaction; natural substrates
   ids: KEGG R06790
- no enzyme assigned: Phenylacetic acid <=> 3-Hydroxyphenylacetate
   note: unclear reaction; natural substrates
   ids: KEGG R06791
- phenylglyoxylate dehydrogenase (acylating) (EC 1.2.1.58): phenylglyoxylate + NAD+ + CoA = benzoyl-S-CoA + CO2 + NADH + H+
   note: natural substrates
   ids: KEGG R02450; MetaCyc 1.2.1.58-RXN; BRENDA BR1124
- medium-chain acyl-CoA ligase (EC 6.2.1.2) [Homo sapiens ACSM2A, ACSM2B, ACSF2, ACSL3, ACSL6, ACSM1, ACSM3, ACSM4, ACSM5, ACSM6; Mus musculus Acsf2, Acsl3, Acsl6, Acsm1, Acsm2, Acsm3, Acsm4, Acsm5; Arabidopsis thaliana AAE11, AAE7]; 4-hydroxybenzoate-CoA ligase (EC 6.2.1.27) [Arabidopsis thaliana 4CLL6]; phenylacetate-CoA ligase (EC 6.2.1.30) [Escherichia coli K-12 paaK]: ATP + phenylacetate + CoA = AMP + diphosphate + phenylacetyl-CoA
   note: natural substrates
   ids: KEGG R02539; MetaCyc RXN-10819; SABIO-RK 2458; BRENDA BR48383
Gene names in square brackets are Swiss-Prot proteins with that EC number.